YNCI0008C (SGD:S000006534)
Organism: Saccharomyces cerevisiae S288C
Type: Gene Ontology causal activity model

Annotated activities:
- YNCI0008C acts in translational elongation [curator inference: PMID 9023104]
- YNCI0008C has triplet codon-amino acid adaptor activity [match to sequence model: PMID 9023104]
Other statements:
- YNCI0008C (located in cytosol) [curator inference: PMID 9023104]